Reaction: pyridoxal 5'-phosphate (MNXM161) [side 1] = pyridoxal 5'-phosphate (MNXM161) [side 2]
Mass and charge balanced. Transport between compartments.
Compounds:
- pyridoxal 5'-phosphate (MNXM161; chebi:597326), C8H8NO6P, charge -2, SMILES CC1=C(O)C(C=O)=C(COP(=O)([O-])[O-])C=N1

The same reaction in each source database:
- BiGG: Pyridoxal 5'-phosphate [model boundary] = Pyridoxal 5'-phosphate [cytosol]
- BiGG: Pyridoxal 5'-phosphate [model boundary] = Pyridoxal 5'-phosphate [extracellular]
- BiGG: Pyridoxal 5'-phosphate [mitochondrion] = Pyridoxal 5'-phosphate [cytosol]
- BiGG: Pyridoxal 5'-phosphate [chloroplast] = Pyridoxal 5'-phosphate [cytosol]
- BiGG: Pyridoxal 5'-phosphate [cytosol] = Pyridoxal 5'-phosphate [extracellular]
- ModelSEED: Pyridoxal phosphate [inside] = Pyridoxal phosphate [outside]
- VMH: Pyridoxal 5-phosphate [cytosol] => Pyridoxal 5-phosphate [mitochondrion]
- VMH: Pyridoxal 5-phosphate [extracellular] => Pyridoxal 5-phosphate [cytosol]

Names: DM pydx5p(c); Exchange of pyridoxal 5-phosphate(2-); Pyridoxal 5'-phosphate transport via diffusion, mitochondrial; Pyridoxal-5-phosphate transport between plastid and cytosol; Diffusion; TR_met1073_c_p

Source identifiers: BiGG DM_pydx5p_c, BiGG EX_pydx5p_e, BiGG PYDX5Ptm, BiGG PYRDX5Pt_h, BiGG r0871, ModelSEED rxn33648, VMH PYDX5Ptm, VMH r0871
MetaNetX MNXR103359
